Reaction: Reduced acceptor + 3-methyl-2-butenal + adenine = 2,6-dichloroindophenol + N(6)-dimethylallyladenine + H2O
Not balanced or not checked.
Compounds:
- Reduced acceptor (MNXM1102420; sabiorkM:3063)
- 3-methyl-2-butenal (MNXM1359; chebi:15825), C5H8O, charge 0, SMILES CC(C)=CC=O
- adenine (MNXM168; chebi:16708), C5H5N5, charge 0, SMILES NC1=C2N=CNC2=NC=N1
- 2,6-dichloroindophenol (MNXM4271; chebi:945), C12H7Cl2NO2, charge 0, SMILES O=C1C(Cl)=CC(=NC2=CC=C(O)C=C2)C=C1Cl
- N(6)-dimethylallyladenine (MNXM727256; chebi:17660), C10H13N5, charge 0, SMILES CC(C)=CCNC1=C2N=CNC2=NC=N1
- H2O (WATER; mnx:WATER), H2O, charge 0, SMILES [H]O[H]

The same reaction in each source database:
- SABIO-RK: H2O + 2,6-Dichloroindophenol + N6-(delta2-Isopentenyl)-adenine = Adenine + Reduced acceptor + 3-Methylbut-2-enal

Names: cytokinin dehydrogenase
EC numbers: 1.5.99.12 (cytokinin dehydrogenase)
Source identifiers: SABIO-RK 6658
MetaNetX MNXR132856
